The DUF2324 Family of Putative Integral Membrane Metaloproteases (IMMP) Family (TC 9.B.218)
============================================================

Transporter Classification Database family. Class 9: Incompletely Characterized Transport Systems; subclass 9.B: Putative transport proteins. Superfamily: CAAX Superfamily.

The DUF2324 (YhfC) Family of Putative Integral Membrane Metaloproteases (IMMP) Family The IMMP family (DUF2324) has been shown to be a member of a superfamily of integral membrane proteases (Pei et al. 2011). On this basis, we propose the function of this family of proteins to be the same as other members of the proposed superfamily.